perfluorooctane sulfonic acid (part 39 of 39)
Mus musculus, Comparative Toxicogenomics Database, MeSH C076994

- [perfluorooctane sulfonic acid co-treated with perfluorooctanoic acid co-treated with perfluorohexanesulfonic acid co-treated with perfluorodecanoic acid co-treated with perfluoro-n-heptanoic acid co-treated with perfluoroundecanoic acid co-treated with perfluoro-n-nonanoic acid] results in increased mitochondrial depolarization, in Granulosa Cells, Cells, Cultured, Mitochondria (PMID 39933620)
- perfluorooctane sulfonic acid results in decreased mitochondrion morphogenesis, in Mouse Embryonic Stem Cells, Embryoid Bodies (PMID 32861759)
- perfluorooctane sulfonic acid affects mitotic cell cycle process, in Spermatocytes, Cell Line (PMID 34303733)
- perfluorooctane sulfonic acid affects monoacylglycerol metabolic process, in Plasma (PMID 33096110)
- [perfluorooctane sulfonic acid affects monoacylglycerol metabolic process] which results in decreased abundance of Monoglycerides, in Plasma (PMID 33096110)
- [perfluorooctane sulfonic acid co-treated with 3,4,5,3',4'-pentachlorobiphenyl] affects monoacylglycerol metabolic process, in Plasma (PMID 33096110)
- [[perfluorooctane sulfonic acid co-treated with 3,4,5,3',4'-pentachlorobiphenyl] affects monoacylglycerol metabolic process] which results in decreased abundance of Monoglycerides, in Plasma (PMID 33096110)
- perfluorooctane sulfonic acid results in increased necrotic cell death, in Brain, Tumor Cells, Cultured (PMID 23948355)
- perfluorooctane sulfonic acid results in increased negative regulation of adipose tissue development, in Adipose Tissue, White (PMID 32979393)
- perfluorooctane sulfonic acid results in increased negative regulation of ATP biosynthetic process, in Mouse Embryonic Stem Cells, Myocytes, Cardiac (PMID 32861759)
- PP242 inhibits the reaction [perfluorooctane sulfonic acid results in increased negative regulation of ATP biosynthetic process], in Mouse Embryonic Stem Cells, Myocytes, Cardiac (PMID 32861759)
- perfluorooctane sulfonic acid results in increased negative regulation of cardiac muscle cell differentiation, in Embryonic Stem Cells, Cells, Cultured (PMID 28288859)
- perfluorooctane sulfonic acid results in increased negative regulation of cardiac muscle cell differentiation, in Mouse Embryonic Stem Cells, Myocytes, Cardiac (PMID 32861759)
- PP242 inhibits the reaction [perfluorooctane sulfonic acid results in increased negative regulation of cardiac muscle cell differentiation], in Mouse Embryonic Stem Cells, Myocytes, Cardiac (PMID 32861759)
- perfluorooctane sulfonic acid results in increased negative regulation of cristae formation, in Astrocytes, Mitochondria (PMID 33812015)
- [[perfluoro-n-nonanoic acid co-treated with perfluorodecanoic acid co-treated with perfluoroundecanoic acid co-treated with perfluorododecanoic acid co-treated with perfluorooctanoic acid co-treated with perfluorooctane sulfonic acid] results in increased negative regulation of dopamine biosynthetic process] which results in decreased abundance of Dopamine, in Brain (PMID 34371090)
- perfluorooctane sulfonic acid results in increased negative regulation of inflammatory response, in Liver (PMID 31926186)
- perfluorooctane sulfonic acid results in increased negative regulation of mitophagy in response to mitochondrial depolarization, in Mouse Embryonic Stem Cells, Myocytes, Cardiac (PMID 32861759)
- Calcitriol inhibits the reaction [perfluorooctane sulfonic acid results in increased negative regulation of organ growth], in Testis (PMID 36321694)
- Calcitriol inhibits the reaction [perfluorooctane sulfonic acid results in increased negative regulation of organ growth], in Epididymis (PMID 36321694)
- perfluorooctane sulfonic acid results in increased negative regulation of organ growth, in Testis (PMID 36321694)
- perfluorooctane sulfonic acid results in increased negative regulation of organ growth, in Epididymis (PMID 36321694)
- perfluorooctane sulfonic acid results in increased negative regulation of protein catabolic process, in Mouse Embryonic Stem Cells, Myocytes, Cardiac (PMID 32861759)
- perfluorooctane sulfonic acid results in increased negative regulation of protein catabolic process, in Mouse Embryonic Stem Cells, Embryoid Bodies (PMID 32861759)
- [perfluorooctane sulfonic acid results in increased negative regulation of protein catabolic process] which results in increased expression of UBB protein, in Mouse Embryonic Stem Cells, Myocytes, Cardiac (PMID 32861759)
- [perfluorooctane sulfonic acid results in increased negative regulation of protein catabolic process] which results in increased expression of UBB protein, in Mouse Embryonic Stem Cells, Embryoid Bodies (PMID 32861759)
- perfluorooctane sulfonic acid inhibits the reaction [Tretinoin results in increased neurogenesis], in Brain, Tumor Cells, Cultured (PMID 23948355)
- perfluorooctane sulfonic acid results in decreased neurogenesis, in Brain, Tumor Cells, Cultured (PMID 23948355)
- [perfluorooctane sulfonic acid co-treated with NGF protein] results in increased neuron projection arborization, in PC12 Cells (PMID 33309997)
- [perfluorooctane sulfonic acid co-treated with NGF protein] results in increased neuron projection extension, in PC12 Cells (PMID 33309997)
- perfluorooctane sulfonic acid results in increased ovarian follicle atresia, in Uterus (PMID 26358002)
- perfluorooctane sulfonic acid affects ovulation, in Genitalia, Female (PMID 29939337)
- [perfluorooctane sulfonic acid co-treated with perfluorooctanoic acid co-treated with perfluorohexanesulfonic acid co-treated with perfluorodecanoic acid co-treated with perfluoro-n-heptanoic acid co-treated with perfluoroundecanoic acid co-treated with perfluoro-n-nonanoic acid] results in decreased oxidative phosphorylation, in Granulosa Cells, Cells, Cultured, Mitochondria (PMID 39933620)
- perfluorooctane sulfonic acid results in increased peroxisome, in Liver (PMID 34861291)
- PPARA protein affects the reaction [perfluorooctane sulfonic acid results in increased peroxisome], in Liver (PMID 34861291)
- [[perfluorooctane sulfonic acid co-treated with Dietary Fats co-treated with Dietary Carbohydrates] affects phosphatidylcholine metabolic process] which affects the abundance of Phosphatidylcholines, in Serum (PMID 32991729)
- perfluorooctane sulfonic acid affects phosphatidylethanolamine metabolic process, in Liver (PMID 33096110)
- [perfluorooctane sulfonic acid co-treated with 3,4,5,3',4'-pentachlorobiphenyl] affects phosphatidylethanolamine metabolic process, in Liver (PMID 33096110)
- [[perfluorooctane sulfonic acid co-treated with Dietary Fats co-treated with Dietary Carbohydrates] affects phosphatidylethanolamine metabolic process] which affects the abundance of Phosphatidylethanolamines, in Serum (PMID 32991729)
- perfluorooctane sulfonic acid affects phosphatidylinositol metabolic process, in Plasma (PMID 33096110)
- [perfluorooctane sulfonic acid affects phosphatidylinositol metabolic process] which results in decreased abundance of Phosphatidylinositols, in Plasma (PMID 33096110)
- [perfluorooctane sulfonic acid co-treated with 3,4,5,3',4'-pentachlorobiphenyl] affects phosphatidylinositol metabolic process, in Plasma (PMID 33096110)
- [[perfluorooctane sulfonic acid co-treated with 3,4,5,3',4'-pentachlorobiphenyl] affects phosphatidylinositol metabolic process] which results in decreased abundance of Phosphatidylinositols, in Plasma (PMID 33096110)
- Cannabidiol inhibits the reaction [perfluorooctane sulfonic acid results in increased positive regulation of apoptotic process], in Kidney (PMID 36988283)
- NFE2L2 gene mutant form promotes the reaction [perfluorooctane sulfonic acid results in increased positive regulation of apoptotic process], in Astrocytes (PMID 33812015)
- perfluorooctane sulfonic acid results in increased positive regulation of apoptotic process, in Bone Marrow, Macrophages, Cells, Cultured (PMID 34006824)
- perfluorooctane sulfonic acid results in increased positive regulation of apoptotic process, in Kidney (PMID 36988283)
- perfluorooctane sulfonic acid results in increased positive regulation of autophagosome assembly, in Mouse Embryonic Stem Cells, Myocytes, Cardiac (PMID 32861759)
- perfluorooctane sulfonic acid results in increased positive regulation of cytokine production involved in inflammatory response, in Serum (PMID 34006824)
- perfluorooctane sulfonic acid results in increased positive regulation of cytokine production involved in inflammatory response, in Peritoneal Cavity, Ascitic Fluid (PMID 34006824)
- perfluorooctane sulfonic acid results in increased positive regulation of cytokine production involved in inflammatory response, in Liver (PMID 34006824)
- perfluorooctane sulfonic acid results in increased positive regulation of cytokine production involved in inflammatory response, in Lung (PMID 34006824)
- perfluorooctane sulfonic acid results in increased positive regulation of cytokine production involved in inflammatory response, in Kidney (PMID 34006824)
- perfluorooctane sulfonic acid results in increased positive regulation of fat cell differentiation, in 3T3-L1 Cells (PMID 26548598)
- [perfluorooctane sulfonic acid results in increased positive regulation of fat cell differentiation] which results in increased abundance of Triglycerides, in 3T3-L1 Cells (PMID 26548598)
- perfluorooctane sulfonic acid results in increased positive regulation of glucose import, in 3T3-L1 Cells (PMID 26548598)
- perfluorooctane sulfonic acid results in increased positive regulation of innate immune response, in Liver (PMID 34006824)
- perfluorooctane sulfonic acid results in increased positive regulation of innate immune response, in Lung (PMID 34006824)
- perfluorooctane sulfonic acid results in increased positive regulation of innate immune response, in Kidney (PMID 34006824)
- 6-chloro-2,3,4,9-tetrahydro-1H-carbazole-1-carboxamide inhibits the reaction [perfluorooctane sulfonic acid inhibits the reaction [Glucose results in increased positive regulation of insulin secretion involved in cellular response to glucose stimulus]], in Insulin-Secreting Cells, Cell Line (PMID 33689947)
- genipin inhibits the reaction [perfluorooctane sulfonic acid inhibits the reaction [Glucose results in increased positive regulation of insulin secretion involved in cellular response to glucose stimulus]], in Insulin-Secreting Cells, Cell Line (PMID 33689947)
- perfluorooctane sulfonic acid inhibits the reaction [Glucose results in increased positive regulation of insulin secretion involved in cellular response to glucose stimulus], in Insulin-Secreting Cells, Cell Line (PMID 33689947)
- perfluorooctane sulfonic acid promotes the reaction [Dietary Fats results in increased positive regulation of lipid storage], in Liver (PMID 32979393)
- perfluorooctane sulfonic acid promotes the reaction [Dietary Fats results in increased positive regulation of organ growth], in Liver (PMID 32979393)
- perfluorooctane sulfonic acid results in increased positive regulation of organ growth, in Liver (PMID 32979393)
- perfluorooctane sulfonic acid results in increased positive regulation of p38MAPK cascade, in Testis (PMID 27818224)
- perfluorooctane sulfonic acid results in increased positive regulation of p38MAPK cascade, in Sertoli Cells, Cells, Cultured (PMID 27818224)
- SB 203580 inhibits the reaction [perfluorooctane sulfonic acid results in increased positive regulation of p38MAPK cascade], in Sertoli Cells, Cells, Cultured (PMID 27818224)
- perfluorooctane sulfonic acid results in increased positive regulation of protein import into nucleus, in Sertoli Cells, Cells, Cultured (PMID 27818224)
- [perfluorooctane sulfonic acid results in increased positive regulation of protein import into nucleus] which affects the localization of ATF2 protein modified form, in Sertoli Cells, Cells, Cultured (PMID 27818224)
- SB 203580 inhibits the reaction [perfluorooctane sulfonic acid results in increased positive regulation of protein import into nucleus], in Sertoli Cells, Cells, Cultured (PMID 27818224)
- SB 203580 inhibits the reaction [[perfluorooctane sulfonic acid results in increased positive regulation of protein import into nucleus] which affects the localization of ATF2 protein modified form], in Sertoli Cells, Cells, Cultured (PMID 27818224)
- Cannabidiol inhibits the reaction [perfluorooctane sulfonic acid results in increased positive regulation of reactive oxygen species biosynthetic process], in Kidney (PMID 36988283)
- Cannabidiol inhibits the reaction [[perfluorooctane sulfonic acid results in increased positive regulation of reactive oxygen species biosynthetic process] which results in increased abundance of Malondialdehyde], in Kidney (PMID 36988283)
- perfluorooctane sulfonic acid results in increased positive regulation of reactive oxygen species biosynthetic process, in Kidney (PMID 36988283)
- [perfluorooctane sulfonic acid results in increased positive regulation of reactive oxygen species biosynthetic process] which results in increased abundance of Malondialdehyde, in Kidney (PMID 36988283)
- perfluorooctane sulfonic acid results in increased positive regulation of triglyceride biosynthetic process, in Liver (PMID 33844015)
- [[perfluorooctanoic acid co-treated with perfluorooctane sulfonic acid co-treated with ammonium 2,3,3,3-tetrafluoro-2-(heptafluoropropoxy)-propanoate co-treated with perfluorobutanesulfonic acid] results in increased positive regulation of tumor necrosis factor production] which results in increased secretion of LHB protein, in Serum (PMID 39141488)
- [perfluorooctanoic acid co-treated with perfluorooctane sulfonic acid co-treated with ammonium 2,3,3,3-tetrafluoro-2-(heptafluoropropoxy)-propanoate co-treated with perfluorobutanesulfonic acid] results in decreased primary ovarian follicle growth, in Ovarian Follicle (PMID 39141488)
- [perfluorooctanoic acid co-treated with perfluorooctane sulfonic acid co-treated with ammonium 2,3,3,3-tetrafluoro-2-(heptafluoropropoxy)-propanoate co-treated with perfluorobutanesulfonic acid] results in decreased proestrus, in Vagina (PMID 39141488)
- [perfluorooctane sulfonic acid co-treated with perfluorooctanoic acid co-treated with perfluorohexanesulfonic acid co-treated with perfluorodecanoic acid co-treated with perfluoro-n-heptanoic acid co-treated with perfluoroundecanoic acid co-treated with perfluoro-n-nonanoic acid] affects progesterone secretion, in Granulosa Cells, Cells, Cultured, Extracellular Fluid (PMID 39933620)
- [[perfluorooctane sulfonic acid co-treated with perfluorooctanoic acid co-treated with perfluorohexanesulfonic acid co-treated with perfluorodecanoic acid co-treated with perfluoro-n-heptanoic acid co-treated with perfluoroundecanoic acid co-treated with perfluoro-n-nonanoic acid] affects progesterone secretion] which results in decreased secretion of Progesterone, in Granulosa Cells, Cells, Cultured, Extracellular Fluid (PMID 39933620)
- perfluorooctane sulfonic acid results in decreased psychomotor behavior (PMID 34871666)
- perfluorooctane sulfonic acid results in increased pyroptosis, in Bone Marrow, Macrophages, Cells, Cultured (PMID 34006824)
- Butylated Hydroxytoluene inhibits the reaction [[perfluorooctane sulfonic acid results in increased reactive oxygen species biosynthetic process] which results in increased abundance of Reactive Oxygen Species], in Astrocytes (PMID 33812015)
- NFE2L2 gene mutant form promotes the reaction [[perfluorooctane sulfonic acid results in increased reactive oxygen species biosynthetic process] which results in increased abundance of Reactive Oxygen Species], in Astrocytes (PMID 33812015)
- [perfluorooctane sulfonic acid results in increased reactive oxygen species biosynthetic process] which results in increased abundance of Reactive Oxygen Species, in Astrocytes (PMID 33812015)
- [perfluorooctane sulfonic acid co-treated with perfluorooctanoic acid co-treated with perfluorohexanesulfonic acid co-treated with perfluorodecanoic acid co-treated with perfluoro-n-heptanoic acid co-treated with perfluoroundecanoic acid co-treated with perfluoro-n-nonanoic acid] affects reactive oxygen species metabolic process, in Granulosa Cells, Cells, Cultured (PMID 39933620)
- [[perfluorooctane sulfonic acid co-treated with perfluorooctanoic acid co-treated with perfluorohexanesulfonic acid co-treated with perfluorodecanoic acid co-treated with perfluoro-n-heptanoic acid co-treated with perfluoroundecanoic acid co-treated with perfluoro-n-nonanoic acid] affects reactive oxygen species metabolic process] which results in increased abundance of Reactive Oxygen Species, in Granulosa Cells, Cells, Cultured (PMID 39933620)
- perfluorooctane sulfonic acid affects regulation of cellular amino acid metabolic process, in Liver (PMID 31926186)
- [perfluorooctane sulfonic acid affects regulation of cellular amino acid metabolic process] which results in increased abundance of Amino Acids, Branched-Chain, in Liver (PMID 31926186)
- [perfluorooctane sulfonic acid affects regulation of cellular amino acid metabolic process] which results in increased abundance of Glutamine, in Liver (PMID 31926186)
- [perfluorooctane sulfonic acid affects regulation of cellular amino acid metabolic process] which results in increased abundance of Histidine, in Liver (PMID 31926186)
- [perfluorooctane sulfonic acid affects regulation of cellular amino acid metabolic process] which results in increased abundance of Phenylalanine, in Liver (PMID 31926186)
- perfluorooctane sulfonic acid affects regulation of cytokine production involved in inflammatory response, in Pulmonary Alveoli (PMID 38830033)
- perfluorooctane sulfonic acid affects regulation of eating behavior (PMID 26001964)
- UCP1 affects the reaction [perfluorooctane sulfonic acid affects regulation of eating behavior] (PMID 26001964)
- perfluorooctane sulfonic acid affects regulation of glucose metabolic process, in Liver (PMID 31926186)
- [perfluorooctane sulfonic acid affects regulation of glucose metabolic process] which results in decreased abundance of Glucose, in Liver (PMID 31926186)
- [perfluorooctane sulfonic acid affects regulation of glucose metabolic process] which results in decreased abundance of Glycogen, in Liver (PMID 31926186)
- [perfluorooctane sulfonic acid affects regulation of glucose metabolic process] which results in increased abundance of 3-Hydroxybutyric Acid, in Liver (PMID 31926186)
- [perfluorooctane sulfonic acid affects regulation of glucose metabolic process] which results in increased abundance of Acetic Acid, in Liver (PMID 31926186)
- [perfluorooctane sulfonic acid affects regulation of glucose metabolic process] which results in increased abundance of Lactic Acid, in Liver (PMID 31926186)
- [Dietary Fats co-treated with perfluorooctane sulfonic acid] affects regulation of lipid metabolic process, in Liver (PMID 33483757)
- perfluorooctane sulfonic acid affects regulation of lipid metabolic process, in Liver (PMID 31926186)
- [perfluorooctane sulfonic acid affects regulation of lipid metabolic process] which results in increased abundance of Lipids, in Liver (PMID 31926186)
- [perfluorooctane sulfonic acid affects regulation of metabolic process] which results in increased abundance of Glutamine, in Liver (PMID 31926186)
- perfluorooctane sulfonic acid affects regulation of mitochondrial membrane potential, in Bone Marrow, Macrophages, Cells, Cultured, Mitochondria, Mitochondrial Membranes (PMID 34006824)
- perfluorooctane sulfonic acid affects regulation of mitochondrial membrane potential, in Insulin-Secreting Cells, Cell Line, Mitochondria, Mitochondrial Membranes (PMID 33689947)
- [perfluorooctane sulfonic acid co-treated with perfluorooctanoic acid co-treated with perfluorohexanesulfonic acid co-treated with perfluorodecanoic acid co-treated with perfluoro-n-heptanoic acid co-treated with perfluoroundecanoic acid co-treated with perfluoro-n-nonanoic acid] affects regulation of mitochondrial membrane potential, in Granulosa Cells, Cells, Cultured, Mitochondria (PMID 39933620)
- perfluorooctane sulfonic acid affects regulation of neuronal synaptic plasticity, in Synapses (PMID 34871666)
- Cannabidiol inhibits the reaction [perfluorooctane sulfonic acid affects renal tubule morphogenesis], in Kidney (PMID 36988283)
- perfluorooctane sulfonic acid affects renal tubule morphogenesis, in Kidney (PMID 36988283)
- perfluorooctane sulfonic acid results in decreased response to caloric restriction, in Liver (PMID 32979393)
- Calcitriol inhibits the reaction [perfluorooctane sulfonic acid results in decreased seminiferous tubule development], in Testis (PMID 36321694)
- perfluorooctane sulfonic acid results in decreased seminiferous tubule development, in Testis (PMID 36321694)
- Calcitriol inhibits the reaction [perfluorooctane sulfonic acid results in decreased spermatid development], in Epididymis (PMID 36321694)
- perfluorooctane sulfonic acid results in decreased spermatid development, in Epididymis (PMID 36321694)
- perfluorooctane sulfonic acid results in decreased spermatogenesis, in Testis (PMID 27818224)
- perfluorooctane sulfonic acid results in decreased spermatogenesis, in Epididymis, Spermatozoa (PMID 33359577)
- [[perfluorooctane sulfonic acid co-treated with Dietary Fats co-treated with Dietary Carbohydrates] affects sphingomyelin metabolic process] which affects the abundance of Sphingomyelins, in Serum (PMID 32991729)
- Lithium Chloride inhibits the reaction [perfluorooctane sulfonic acid results in decreased stem cell proliferation], in Neural Stem Cells, Cell Line (PMID 27018151)
- perfluorooctane sulfonic acid results in decreased stem cell proliferation, in Neural Stem Cells, Cell Line (PMID 27018151)
- [perfluorooctane sulfonic acid co-treated with perfluorooctanoic acid co-treated with perfluorohexanesulfonic acid co-treated with perfluorodecanoic acid co-treated with perfluoro-n-heptanoic acid co-treated with perfluoroundecanoic acid co-treated with perfluoro-n-nonanoic acid] results in decreased superoxide dismutase activity, in Granulosa Cells, Cells, Cultured (PMID 39933620)
- perfluorooctane sulfonic acid affects testosterone biosynthetic process, in Serum (PMID 33359577)
- perfluorooctane sulfonic acid affects testosterone biosynthetic process, in Testis (PMID 33359577)
- [perfluorooctane sulfonic acid affects testosterone biosynthetic process] which results in decreased abundance of Testosterone, in Serum (PMID 33359577)
- [perfluorooctane sulfonic acid affects testosterone biosynthetic process] which results in decreased abundance of Testosterone, in Testis (PMID 33359577)
- [N-(2-(4-bromocinnamylamino)ethyl)-5-isoquinolinesulfonamide co-treated with SB 203580] inhibits the reaction [perfluorooctane sulfonic acid results in decreased testosterone secretion], in Leydig Cells (PMID 33359577)
- N-(2-(4-bromocinnamylamino)ethyl)-5-isoquinolinesulfonamide inhibits the reaction [perfluorooctane sulfonic acid results in decreased testosterone secretion], in Leydig Cells (PMID 33359577)
- perfluorooctane sulfonic acid results in decreased testosterone secretion, in Leydig Cells (PMID 33359577)
- SB 203580 inhibits the reaction [perfluorooctane sulfonic acid results in decreased testosterone secretion], in Leydig Cells (PMID 33359577)
- perfluorooctane sulfonic acid affects tricarboxylic acid cycle, in Liver (PMID 31926186)
- perfluorooctane sulfonic acid promotes the reaction [Dietary Fats results in decreased triglyceride homeostasis], in Liver (PMID 32979393)
- perfluorooctane sulfonic acid promotes the reaction [[Dietary Fats results in decreased triglyceride homeostasis] which results in increased abundance of Triglycerides], in Liver (PMID 32979393)
- perfluorooctane sulfonic acid results in decreased triglyceride homeostasis, in Serum (PMID 32979393)
- [perfluorooctane sulfonic acid results in decreased triglyceride homeostasis] which results in increased abundance of Triglycerides, in Serum (PMID 32979393)
- [Dietary Fats co-treated with perfluorooctane sulfonic acid] affects triglyceride metabolic process, in Liver (PMID 34464680)
- [[Dietary Fats co-treated with perfluorooctane sulfonic acid] affects triglyceride metabolic process] which results in increased abundance of Triglycerides, in Liver (PMID 34464680)
- Dietary Fats inhibits the reaction [[perfluorooctane sulfonic acid affects triglyceride metabolic process] which results in increased abundance of Triglycerides], in Liver (PMID 34464680)
- perfluorooctane sulfonic acid affects triglyceride metabolic process, in Liver (PMID 33096110, 34464680, 35999056)
- [perfluorooctane sulfonic acid affects triglyceride metabolic process] which results in increased abundance of Triglycerides, in Liver (PMID 33096110, 34464680, 35999056)
- [perfluorooctane sulfonic acid co-treated with 3,4,5,3',4'-pentachlorobiphenyl] affects triglyceride metabolic process, in Liver (PMID 33096110)
- [[perfluorooctane sulfonic acid co-treated with 3,4,5,3',4'-pentachlorobiphenyl] affects triglyceride metabolic process] which results in increased abundance of Triglycerides, in Liver (PMID 33096110)
- [perfluorooctane sulfonic acid co-treated with Dietary Fats] affects triglyceride metabolic process, in Liver (PMID 35999056)
- [[perfluorooctane sulfonic acid co-treated with Dietary Fats] affects triglyceride metabolic process] which results in increased abundance of Triglycerides, in Liver (PMID 35999056)
- [[perfluorooctane sulfonic acid co-treated with Dietary Fats co-treated with Dietary Carbohydrates] affects triglyceride metabolic process] which affects the abundance of Triglycerides, in Serum (PMID 32991729)
- [perfluorooctanoic acid co-treated with perfluorooctane sulfonic acid co-treated with perfluorohexanesulfonic acid co-treated with Dietary Fats] affects triglyceride metabolic process, in Liver (PMID 34464680)
- [[perfluorooctanoic acid co-treated with perfluorooctane sulfonic acid co-treated with perfluorohexanesulfonic acid co-treated with Dietary Fats] affects triglyceride metabolic process] which results in increased abundance of Triglycerides, in Liver (PMID 34464680)
- [perfluorooctanoic acid co-treated with perfluorooctane sulfonic acid co-treated with perfluorohexanesulfonic acid] inhibits the reaction [[Dietary Fats affects triglyceride metabolic process] which results in increased abundance of Triglycerides], in Liver (PMID 34464680)
- perfluorooctane sulfonic acid results in increased vacuole organization, in Leydig Cells (PMID 33359577)
- [Dietary Fats results in decreased xenobiotic transport] which results in decreased uptake of perfluorooctane sulfonic acid, in Liver (PMID 32979393)
